Ppef2 (MGI:MGI:1342304)
Organism: Mus musculus
Type: Gene Ontology causal activity model

Annotated activities:
- Ppef2 has protein serine/threonine phosphatase activity [sequence similarity: PMID 9326663]